Caption: Schematic diagram representing different types of regulation in P. putida KT2442/KT2440.A. Positive regulation of phaC1 and phaI expression by PhaF.B. Activation of phaC1ZC2D and phaIF transcription by PhaD.C. Negative regulation of phaF by RpoN under nitrogen excess condition.D. Regulation of PHA synthesis by PTS system. Non‐phosphorylated EIIANtr in ΔptsP or ΔptsO inhibits the activity of pyruvate dehydrogenase (PDH) and lowers acetyl‐CoA flux for PHA synthesis. ΔptsN and the ΔptsOΔptsN mutant enhances PDH activity and increases PHA synthesis by channelling more acetyl‐CoA.E. Negative regulation of phaIF operon by stringent response.F. Proposed negative regulation of phaC1 promoter by RpoS.G. Repression of phaC1 expression by Crc protein under conditions of nutrient balance.H. Proposed involvement of GacS/GacA system in PHA synthesis. Disruption of the gacS sensor kinase reduces transcription rate of the entire pha cluster.I. Negative regulation of fatty acid metabolism pathway by PsrA. Deletion of psrA genes activates fatty acid metabolism leading to reduced PHA production level. The red and dashed red arrows indicate repression and proposed repression effects, respectively. The green and dashed green arrows indicate activation and proposed activation effects, respectively. The black dashed double arrow represents the existence of interaction.
Paper: An updated overview on the regulatory circuits of polyhydroxyalkanoates synthesis. Ruchira Mitra, et al. Microb Biotechnol. 2022 May;15(5):1446-1470. PMC9049629, F2
Pathway figure: An updated overview on the regulatory circuits of polyhydroxyalkanoates synthesis
